A KEGG ortholog group

Functional classification:
- KEGG Orthology (KO) > Brite Hierarchies > Viral protein families > Viral proteins
- Viral proteins > +ssRNA viruses > Closteroviridae

The ortholog described above: Closteroviridae minor capsid protein
KEGG ortholog K27013
Symbol: ORF5

References:
- Agranovsky AA et al. Nucleotide sequence of the 3'-terminal half of beet yellows closterovirus RNA genome: unique arrangement of eight virus genes. J Gen Virol 72 ( Pt 1):15-23 (1991) PMID:1990061
- Zinovkin RA et al. The minor coat protein of beet yellows closterovirus encapsidates the 5' terminus of RNA in virions. J Gen Virol 80 ( Pt 1):269-272 (1999) PMID:9934711
